Dual functions of IFITM3 in the innate antiviral immune response
A balancing act between IFITM3 and IRF3. Temet M McMichael, et al. Cell Mol Immunol. 2018 Oct;15(10):873-874. PMC6207572, F1

Dual functions of IFITM3 in the innate antiviral immune response. Cellular sensors, such as RIG-I and MDA5, detect virus infection. These proteins recognize viral products, including RNA bearing uncapped 5′-phosphates. Subsequently, the transcription factor IRF3 is activated and is translocated to the nucleus for induction of IFN-β. Secreted IFN-β signals through its receptor via STAT proteins and induces production of IFITM3 and other IFN-stimulated genes. IFITM3 blocks the membrane fusion of endocytosed viruses, such as influenza virus (function 1), and is newly shown to promote IRF3 degradation in autophagosomes, providing feedback inhibition of the IFN-β induction pathway (function 2).

Text mining of the figure suggests these Homo sapiens genes: STAT1, STAT2, IFITM3, IRF3
